Organism: Bacillus cereus (strain ATCC 14579 / DSM 31 / CCUG 7414 / JCM 2152 / NBRC 15305 / NCIMB 9373 / NCTC 2599 / NRRL B-3711)

Member: Molybdenum cofactor biosynthesis protein B, gene moaB (BC_4758), UniProt Q816R0
  Function: May be involved in the biosynthesis of molybdopterin.
Member: Cyclic pyranopterin monophosphate synthase, gene moaC (BC_4722), UniProt Q816U4, EC 4.6.1.17
  (8S)-3',8-cyclo-7,8-dihydroguanosine 5'-triphosphate = cyclic pyranopterin phosphate + diphosphate [RHEA:49580]
  Evidence for the pathway: by sequence model

Pathway: molybdopterin biosynthesis (cofactor biosynthesis) in Bacillus cereus (strain ATCC 14579 / DSM 31 / CCUG 7414 / JCM 2152 / NBRC 15305 / NCIMB 9373 / NCTC 2599 / NRRL B-3711).
